# Shikimate kinase (gene AROK, UniProt A5ULG2, HMDBP12946); also called SK

Organism: Methanobrevibacter smithii ATCC 35061
EC: 2.7.1.71
Domains: GHMP_kinases_N (PF00288)

## Pathways
Biosynthesis of amino acids (map01230); Biosynthesis of secondary metabolites (map01110); chorismate biosynthesis; Phenylalanine, tyrosine and tryptophan biosynthesis (map00400)

## Associated metabolites
D-Erythrose

## Gene Ontology
Biological process: cellular amino acid biosynthetic process; aromatic amino acid family biosynthetic process; chorismate biosynthetic process
Cellular component: cytoplasm
Molecular function: ATP binding; shikimate kinase activity

## References
PMID 17563350